Chlorobenzene degradation pathway (EAWAG Biocatalysis/Biodegradation Database)

Although chlorobenzene is not formed in any significant quantity naturally, the United States chemical industry synthesized 231 million pounds of chlorobenzene in 1992 alone. Chlorobenzene is commonly used in the manufacture of nitrochlorobenzenes, phenol, aniline, and other industrial chemicals. It also functions as a paint solvent, heat-transfer medium, and an intermediate compound in the manufacture of some pesticides. Most chlorobenzene that is discharged into the environment quickly evaporates and is subsequently degraded atmospherically via reactions with photochemically-generated hydroxyl radicals. Enzymes involved in the microbial degradation of chlorobenzene are believed to have evolved from simliar enzymes catalyzing the degradation of benzene and toluene (Werlen et al., 1996).
The Japanese Database for Environmental Fate of Chemicals has information on the rates and pathways of Biodegradation of Chlorophenols and Chlorobenzenes in Sediments.
2-Chlorophenol is hydroxylated to form 3-chlorocatechol in several Rhodococcus spp. (Finkel'shtein et al., 2000), Trichosporon cutaneum, T. beigelii and Cryptococcus elinovii (Kälin et al., 1992).
Organisms known to start this pathway: Pseudomonas sp. JS150; Pseudomonas sp. JS6; Pseudomonas sp. P51; Pseudomonas sp. RHO1.

Reactions in order from the starting compound:
1. chlorobenzene dioxygenase (EC 1.14.12.-): Chlorobenzene + O2 + NADH + H+ => 3-Chloro-cis-1,2-dihydroxycyclohexa-3,5-diene + NAD+; rule bt0369: mono-halo-substituted Benzenoid to 1-halo-2,3-dihydrodihydroxy Benzenoid; reference: Werlen C, Kohler HP, van der Meer JR. J Biol Chem (1996) 271(8): 4009-16.
2. phenol 2-monooxygenase (EC 1.14.13.7): 2-Chlorophenol + NADPH + O2 => 3-Chlorocatechol + NADP+ + OH-; rule bt0014: 1-Hydroxy-2-unsubstituted aromatic to 1,2-Dihydroxyaromatic; reference: Kalin M, Neujahr HY, Weissmahr RN, Sejlitz T, Johl R, Fiechter A, Reiser J. J Bacteriol (1992) 174(22): 7112-20.
3. cis-1,2-dihydrobenzene-1,2-diol dehydrogenase (EC 1.3.1.19): 3-Chloro-cis-1,2-dihydroxycyclohexa-3,5-diene + NAD+ => 3-Chlorocatechol + NADH + H+; rule bt0255: vic-Dihydrodihydroxyaromatic to vic-Dihydroxyaromatic; reference: Mason JR, Geary PJ. Methods Enzymol (1990) 188: 134-7.
4. catechol 1,2-dioxygenase (EC 1.13.11.1): 3-Chlorocatechol + O2 => 2-Chloro-cis,cis-muconate + 2H+; rule bt0254: vic-Dihydroxyaromatic to intradiol ring cleavage; reference: Broderick JB, O'Halloran TV. Biochemistry (1991) 30(29): 7349-58.
5. 2,3-dihydroxybiphenyl 1,2-dioxygenase (EC 1.13.11.39): 3-Chlorocatechol + O2 => 3-Chloro-2-hydroxymuconic semialdehyde + H+; rule bt0008: vic-Dihydroxybenzenoid to extradiol ring cleavage; reference: Riegert U, Heiss G, Fischer P, Stolz A. J Bacteriol (1998) 180(11): 2849-53.
6. chloromuconate cycloisomerase (EC 5.5.1.7): 2-Chloro-cis,cis-muconate => trans-4-Carboxymethylenebut-2-en-4-olide + Cl-; rule bt0181: 2-Halo-cis,cis-muconate to trans-Dienelactone derivative; reference: Hammer A, Hildenbrand T, Hoier H, Ngai KL, Schlomann M, Stezowski JJ. J Mol Biol (1993) 232(1): 305-7.
7. dienelactone hydrolase (EC 3.1.1.45): trans-4-Carboxymethylenebut-2-en-4-olide + H2O,H+ => Maleylacetate; rule bt0313: Dienelactone derivative to Maleylacetate derivative; reference: Pathak D, Ollis D. J Mol Biol (1990) 214(2): 497-525.
8. maleylacetate reductase (EC 1.3.1.32): Maleylacetate + NAD(P)H + H+ => 3-Oxoadipate + NAD(P)+; rule bt0149: Maleylacetate derivative to 3-Oxoadipate derivative; reference: Kaschabek SR, Reineke W. J Bacteriol (1995) 177(2): 320-5.
Shares reactions with the pathways: 2,4,5-Trichlorophenoxyacetic Acid; 2,4-Dichlorophenoxyacetic Acid; Bromoxynil (an/aerobic); Nitrophenol Family (an/aerobic); Pentachlorophenol Family.

Text map:
                                                               from the
                              Chlorobenzene <------------- Beta-HCH Pathway
                             Pseudomonas sp.
                          P51, JS150, RHO1, JS6
                                    |
                                    |
                                    | chlorobenzene dioxygenase
                                    |
                                    |
                                    v
  2-Chlorophenol       3-Chloro-cis-1,2-dihydroxy-
 R. opacus 1G, 1cp         cyclohexa-3,5-diene
  R. rhodnii 135                    |
    and others                      |
         | phenol                   | cis-1,2-dihydrobenzene-
         | 2-monooxygenase          | 1,2-diol dehydrogenase
         |                          |
         |                          |
         |                          v
         +-----------------> 3-Chlorocatechol --------------------+
                                    |                             |
                                    |                             |
                                    | catechol 1,2-               | 2,3-dihydroxybiphenyl
                                    | dioxygenase                 | 1,2-dioxygenase
                                    |                             |
                                    |                             |
                                    v                             v
                        2-Chloro-cis,cis-muconate      3-chloro-2-hydroxymuconic
                                    |                        semialdehyde
                                    |
                                    | chloromuconate
                                    | cycloisomerase
                                    |
                                    |
                                    v
                         trans-4-Carboxymethyl-
                           enebut-2-en-4-olide
                                    |
                                    |
                                    | dienelactone hydrolase
                                    |
                                    |
                                    v                      from the
 	                      Maleylacetate <--- 4-Carboxy-4'-sulfoazobenzene
                                    |                       Pathway
                                    |
                                    |
                                    | maleylacetate reductase
                                    |
                                    |
                                    v
	                      3-Oxoadipate
                                    |
                                    |
                                    |
                                    v
                              Intermediary
                               Metabolism
                                 (KEGG)